Deacylation: reactions of human microbiome metabolites

Source: MiMeDB, the Microbial Metabolites Database

Reactions (main precursor => main product)
CL(10:0/16:1(9Z)/16:1(9Z)/18:1(11Z)) => 2-MLCL(10:0/0:0/16:1(9Z)/18:1(11Z)); enzyme: Cardiolipin-specific deacylase 1, mitochondrial; found in 2 microbes, among them Saccharomyces cerevisiae, Schizosaccharomyces pombe; source RHEA
CL(10:0/16:1(9Z)/16:1(9Z)/18:1(9Z)) => 2-MLCL(10:0/0:0/16:1(9Z)/18:1(9Z)); enzyme: Cardiolipin-specific deacylase 1, mitochondrial; found in 2 microbes, among them Saccharomyces cerevisiae, Schizosaccharomyces pombe; source RHEA
CL(10:0/16:1(9Z)/16:1(9Z)/20:0) => 2-MLCL(10:0/0:0/16:1(9Z)/20:0); enzyme: Cardiolipin-specific deacylase 1, mitochondrial; found in 2 microbes, among them Saccharomyces cerevisiae, Schizosaccharomyces pombe; source RHEA
CL(10:0/16:1(9Z)/16:1(9Z)/20:1(11Z)) => 2-MLCL(10:0/0:0/16:1(9Z)/20:1(11Z)); enzyme: Cardiolipin-specific deacylase 1, mitochondrial; found in 2 microbes, among them Saccharomyces cerevisiae, Schizosaccharomyces pombe; source RHEA
CL(10:0/16:1(9Z)/16:1(9Z)/20:1(13Z)) => 2-MLCL(10:0/0:0/16:1(9Z)/20:1(13Z)); enzyme: Cardiolipin-specific deacylase 1, mitochondrial; found in 2 microbes, among them Saccharomyces cerevisiae, Schizosaccharomyces pombe; source RHEA
CL(10:0/16:1(9Z)/16:1(9Z)/22:0) => 2-MLCL(10:0/0:0/16:1(9Z)/22:0); enzyme: Cardiolipin-specific deacylase 1, mitochondrial; found in 2 microbes, among them Saccharomyces cerevisiae, Schizosaccharomyces pombe; source RHEA
CL(10:0/16:1(9Z)/16:1(9Z)/22:1(11Z)) => 2-MLCL(10:0/0:0/16:1(9Z)/22:1(11Z)); enzyme: Cardiolipin-specific deacylase 1, mitochondrial; found in 2 microbes, among them Saccharomyces cerevisiae, Schizosaccharomyces pombe; source RHEA
CL(10:0/16:1(9Z)/16:1(9Z)/22:1(9Z)) => 2-MLCL(10:0/0:0/16:1(9Z)/22:1(9Z)); enzyme: Cardiolipin-specific deacylase 1, mitochondrial; found in 2 microbes, among them Saccharomyces cerevisiae, Schizosaccharomyces pombe; source RHEA
CL(10:0/16:1(9Z)/16:1(9Z)/24:0) => 2-MLCL(10:0/0:0/16:1(9Z)/24:0); enzyme: Cardiolipin-specific deacylase 1, mitochondrial; found in 2 microbes, among them Saccharomyces cerevisiae, Schizosaccharomyces pombe; source RHEA
CL(10:0/16:1(9Z)/16:1(9Z)/24:1(11Z)) => 2-MLCL(10:0/0:0/16:1(9Z)/24:1(11Z)); enzyme: Cardiolipin-specific deacylase 1, mitochondrial; found in 2 microbes, among them Saccharomyces cerevisiae, Schizosaccharomyces pombe; source RHEA
CL(10:0/16:1(9Z)/16:1(9Z)/24:1(9Z)) => 2-MLCL(10:0/0:0/16:1(9Z)/24:1(9Z)); enzyme: Cardiolipin-specific deacylase 1, mitochondrial; found in 2 microbes, among them Saccharomyces cerevisiae, Schizosaccharomyces pombe; source RHEA
CL(10:0/16:1(9Z)/16:1(9Z)/26:0) => 2-MLCL(10:0/0:0/16:1(9Z)/26:0); enzyme: Cardiolipin-specific deacylase 1, mitochondrial; found in 2 microbes, among them Saccharomyces cerevisiae, Schizosaccharomyces pombe; source RHEA
CL(10:0/16:1(9Z)/16:1(9Z)/26:1(11Z)) => 2-MLCL(10:0/0:0/16:1(9Z)/26:1(11Z)); enzyme: Cardiolipin-specific deacylase 1, mitochondrial; found in 2 microbes, among them Saccharomyces cerevisiae, Schizosaccharomyces pombe; source RHEA
CL(10:0/16:1(9Z)/16:1(9Z)/28:0) => 2-MLCL(10:0/0:0/16:1(9Z)/28:0); enzyme: Cardiolipin-specific deacylase 1, mitochondrial; found in 2 microbes, among them Saccharomyces cerevisiae, Schizosaccharomyces pombe; source RHEA
CL(10:0/16:1(9Z)/16:1(9Z)/28:1(11Z)) => 2-MLCL(10:0/0:0/16:1(9Z)/28:1(11Z)); enzyme: Cardiolipin-specific deacylase 1, mitochondrial; found in 2 microbes, among them Saccharomyces cerevisiae, Schizosaccharomyces pombe; source RHEA
CL(10:0/16:1(9Z)/16:1(9Z)/30:0) => 2-MLCL(10:0/0:0/16:1(9Z)/30:0); enzyme: Cardiolipin-specific deacylase 1, mitochondrial; found in 2 microbes, among them Saccharomyces cerevisiae, Schizosaccharomyces pombe; source RHEA
CL(10:0/16:1(9Z)/18:0/18:0) => 2-MLCL(10:0/0:0/18:0/18:0); enzyme: Cardiolipin-specific deacylase 1, mitochondrial; found in 2 microbes, among them Saccharomyces cerevisiae, Schizosaccharomyces pombe; source RHEA
CL(10:0/16:1(9Z)/18:0/18:1(11Z)) => 2-MLCL(10:0/0:0/18:0/18:1(11Z)); enzyme: Cardiolipin-specific deacylase 1, mitochondrial; found in 2 microbes, among them Saccharomyces cerevisiae, Schizosaccharomyces pombe; source RHEA
CL(10:0/16:1(9Z)/18:0/18:1(9Z)) => 2-MLCL(10:0/0:0/18:0/18:1(9Z)); enzyme: Cardiolipin-specific deacylase 1, mitochondrial; found in 2 microbes, among them Saccharomyces cerevisiae, Schizosaccharomyces pombe; source RHEA
CL(10:0/16:1(9Z)/18:0/20:0) => 2-MLCL(10:0/0:0/18:0/20:0); enzyme: Cardiolipin-specific deacylase 1, mitochondrial; found in 2 microbes, among them Saccharomyces cerevisiae, Schizosaccharomyces pombe; source RHEA
CL(10:0/16:1(9Z)/18:0/20:1(11Z)) => 2-MLCL(10:0/0:0/18:0/20:1(11Z)); enzyme: Cardiolipin-specific deacylase 1, mitochondrial; found in 2 microbes, among them Saccharomyces cerevisiae, Schizosaccharomyces pombe; source RHEA
CL(10:0/16:1(9Z)/18:0/20:1(13Z)) => 2-MLCL(10:0/0:0/18:0/20:1(13Z)); enzyme: Cardiolipin-specific deacylase 1, mitochondrial; found in 2 microbes, among them Saccharomyces cerevisiae, Schizosaccharomyces pombe; source RHEA
CL(10:0/16:1(9Z)/18:0/22:0) => 2-MLCL(10:0/0:0/18:0/22:0); enzyme: Cardiolipin-specific deacylase 1, mitochondrial; found in 2 microbes, among them Saccharomyces cerevisiae, Schizosaccharomyces pombe; source RHEA
CL(10:0/16:1(9Z)/18:0/22:1(11Z)) => 2-MLCL(10:0/0:0/18:0/22:1(11Z)); enzyme: Cardiolipin-specific deacylase 1, mitochondrial; found in 2 microbes, among them Saccharomyces cerevisiae, Schizosaccharomyces pombe; source RHEA
CL(10:0/16:1(9Z)/18:0/22:1(9Z)) => 2-MLCL(10:0/0:0/18:0/22:1(9Z)); enzyme: Cardiolipin-specific deacylase 1, mitochondrial; found in 2 microbes, among them Saccharomyces cerevisiae, Schizosaccharomyces pombe; source RHEA
CL(10:0/16:1(9Z)/18:0/24:0) => 2-MLCL(10:0/0:0/18:0/24:0); enzyme: Cardiolipin-specific deacylase 1, mitochondrial; found in 2 microbes, among them Saccharomyces cerevisiae, Schizosaccharomyces pombe; source RHEA
CL(10:0/16:1(9Z)/18:0/24:1(11Z)) => 2-MLCL(10:0/0:0/18:0/24:1(11Z)); enzyme: Cardiolipin-specific deacylase 1, mitochondrial; found in 2 microbes, among them Saccharomyces cerevisiae, Schizosaccharomyces pombe; source RHEA
CL(10:0/16:1(9Z)/18:0/24:1(9Z)) => 2-MLCL(10:0/0:0/18:0/24:1(9Z)); enzyme: Cardiolipin-specific deacylase 1, mitochondrial; found in 2 microbes, among them Saccharomyces cerevisiae, Schizosaccharomyces pombe; source RHEA
CL(10:0/16:1(9Z)/18:0/26:0) => 2-MLCL(10:0/0:0/18:0/26:0); enzyme: Cardiolipin-specific deacylase 1, mitochondrial; found in 2 microbes, among them Saccharomyces cerevisiae, Schizosaccharomyces pombe; source RHEA
CL(10:0/16:1(9Z)/18:0/26:1(11Z)) => 2-MLCL(10:0/0:0/18:0/26:1(11Z)); enzyme: Cardiolipin-specific deacylase 1, mitochondrial; found in 2 microbes, among them Saccharomyces cerevisiae, Schizosaccharomyces pombe; source RHEA
CL(10:0/16:1(9Z)/18:0/28:0) => 2-MLCL(10:0/0:0/18:0/28:0); enzyme: Cardiolipin-specific deacylase 1, mitochondrial; found in 2 microbes, among them Saccharomyces cerevisiae, Schizosaccharomyces pombe; source RHEA
CL(10:0/16:1(9Z)/18:0/28:1(11Z)) => 2-MLCL(10:0/0:0/18:0/28:1(11Z)); enzyme: Cardiolipin-specific deacylase 1, mitochondrial; found in 2 microbes, among them Saccharomyces cerevisiae, Schizosaccharomyces pombe; source RHEA
CL(10:0/16:1(9Z)/18:1(11Z)/18:1(11Z)) => 2-MLCL(10:0/0:0/18:1(11Z)/18:1(11Z)); enzyme: Cardiolipin-specific deacylase 1, mitochondrial; found in 2 microbes, among them Saccharomyces cerevisiae, Schizosaccharomyces pombe; source RHEA
CL(10:0/16:1(9Z)/18:1(11Z)/18:1(9Z)) => 2-MLCL(10:0/0:0/18:1(11Z)/18:1(9Z)); enzyme: Cardiolipin-specific deacylase 1, mitochondrial; found in 2 microbes, among them Saccharomyces cerevisiae, Schizosaccharomyces pombe; source RHEA
CL(10:0/16:1(9Z)/18:1(11Z)/20:0) => 2-MLCL(10:0/0:0/18:1(11Z)/20:0); enzyme: Cardiolipin-specific deacylase 1, mitochondrial; found in 2 microbes, among them Saccharomyces cerevisiae, Schizosaccharomyces pombe; source RHEA
CL(10:0/16:1(9Z)/18:1(11Z)/20:1(11Z)) => 2-MLCL(10:0/0:0/18:1(11Z)/20:1(11Z)); enzyme: Cardiolipin-specific deacylase 1, mitochondrial; found in 2 microbes, among them Saccharomyces cerevisiae, Schizosaccharomyces pombe; source RHEA
CL(10:0/16:1(9Z)/18:1(11Z)/20:1(13Z)) => 2-MLCL(10:0/0:0/18:1(11Z)/20:1(13Z)); enzyme: Cardiolipin-specific deacylase 1, mitochondrial; found in 2 microbes, among them Saccharomyces cerevisiae, Schizosaccharomyces pombe; source RHEA
CL(10:0/16:1(9Z)/18:1(11Z)/22:0) => 2-MLCL(10:0/0:0/18:1(11Z)/22:0); enzyme: Cardiolipin-specific deacylase 1, mitochondrial; found in 2 microbes, among them Saccharomyces cerevisiae, Schizosaccharomyces pombe; source RHEA
CL(10:0/16:1(9Z)/18:1(11Z)/22:1(11Z)) => 2-MLCL(10:0/0:0/18:1(11Z)/22:1(11Z)); enzyme: Cardiolipin-specific deacylase 1, mitochondrial; found in 2 microbes, among them Saccharomyces cerevisiae, Schizosaccharomyces pombe; source RHEA
CL(10:0/16:1(9Z)/18:1(11Z)/22:1(9Z)) => 2-MLCL(10:0/0:0/18:1(11Z)/22:1(9Z)); enzyme: Cardiolipin-specific deacylase 1, mitochondrial; found in 2 microbes, among them Saccharomyces cerevisiae, Schizosaccharomyces pombe; source RHEA
CL(10:0/16:1(9Z)/18:1(11Z)/24:0) => 2-MLCL(10:0/0:0/18:1(11Z)/24:0); enzyme: Cardiolipin-specific deacylase 1, mitochondrial; found in 2 microbes, among them Saccharomyces cerevisiae, Schizosaccharomyces pombe; source RHEA
CL(10:0/16:1(9Z)/18:1(11Z)/24:1(11Z)) => 2-MLCL(10:0/0:0/18:1(11Z)/24:1(11Z)); enzyme: Cardiolipin-specific deacylase 1, mitochondrial; found in 2 microbes, among them Saccharomyces cerevisiae, Schizosaccharomyces pombe; source RHEA
CL(10:0/16:1(9Z)/18:1(11Z)/24:1(9Z)) => 2-MLCL(10:0/0:0/18:1(11Z)/24:1(9Z)); enzyme: Cardiolipin-specific deacylase 1, mitochondrial; found in 2 microbes, among them Saccharomyces cerevisiae, Schizosaccharomyces pombe; source RHEA
CL(10:0/16:1(9Z)/18:1(11Z)/26:0) => 2-MLCL(10:0/0:0/18:1(11Z)/26:0); enzyme: Cardiolipin-specific deacylase 1, mitochondrial; found in 2 microbes, among them Saccharomyces cerevisiae, Schizosaccharomyces pombe; source RHEA
CL(10:0/16:1(9Z)/18:1(11Z)/26:1(11Z)) => 2-MLCL(10:0/0:0/18:1(11Z)/26:1(11Z)); enzyme: Cardiolipin-specific deacylase 1, mitochondrial; found in 2 microbes, among them Saccharomyces cerevisiae, Schizosaccharomyces pombe; source RHEA
CL(10:0/16:1(9Z)/18:1(11Z)/28:0) => 2-MLCL(10:0/0:0/18:1(11Z)/28:0); enzyme: Cardiolipin-specific deacylase 1, mitochondrial; found in 2 microbes, among them Saccharomyces cerevisiae, Schizosaccharomyces pombe; source RHEA
CL(10:0/16:1(9Z)/18:1(11Z)/28:1(11Z)) => 2-MLCL(10:0/0:0/18:1(11Z)/28:1(11Z)); enzyme: Cardiolipin-specific deacylase 1, mitochondrial; found in 2 microbes, among them Saccharomyces cerevisiae, Schizosaccharomyces pombe; source RHEA
CL(10:0/16:1(9Z)/18:1(9Z)/18:1(11Z)) => 2-MLCL(10:0/0:0/18:1(9Z)/18:1(11Z)); enzyme: Cardiolipin-specific deacylase 1, mitochondrial; found in 2 microbes, among them Saccharomyces cerevisiae, Schizosaccharomyces pombe; source RHEA
CL(10:0/16:1(9Z)/18:1(9Z)/18:1(9Z)) => 2-MLCL(10:0/0:0/18:1(9Z)/18:1(9Z)); enzyme: Cardiolipin-specific deacylase 1, mitochondrial; found in 2 microbes, among them Saccharomyces cerevisiae, Schizosaccharomyces pombe; source RHEA
CL(10:0/16:1(9Z)/18:1(9Z)/20:0) => 2-MLCL(10:0/0:0/18:1(9Z)/20:0); enzyme: Cardiolipin-specific deacylase 1, mitochondrial; found in 2 microbes, among them Saccharomyces cerevisiae, Schizosaccharomyces pombe; source RHEA
CL(10:0/16:1(9Z)/18:1(9Z)/20:1(11Z)) => 2-MLCL(10:0/0:0/18:1(9Z)/20:1(11Z)); enzyme: Cardiolipin-specific deacylase 1, mitochondrial; found in 2 microbes, among them Saccharomyces cerevisiae, Schizosaccharomyces pombe; source RHEA
CL(10:0/16:1(9Z)/18:1(9Z)/20:1(13Z)) => 2-MLCL(10:0/0:0/18:1(9Z)/20:1(13Z)); enzyme: Cardiolipin-specific deacylase 1, mitochondrial; found in 2 microbes, among them Saccharomyces cerevisiae, Schizosaccharomyces pombe; source RHEA
CL(10:0/16:1(9Z)/18:1(9Z)/22:0) => 2-MLCL(10:0/0:0/18:1(9Z)/22:0); enzyme: Cardiolipin-specific deacylase 1, mitochondrial; found in 2 microbes, among them Saccharomyces cerevisiae, Schizosaccharomyces pombe; source RHEA
CL(10:0/16:1(9Z)/18:1(9Z)/22:1(11Z)) => 2-MLCL(10:0/0:0/18:1(9Z)/22:1(11Z)); enzyme: Cardiolipin-specific deacylase 1, mitochondrial; found in 2 microbes, among them Saccharomyces cerevisiae, Schizosaccharomyces pombe; source RHEA
CL(10:0/16:1(9Z)/18:1(9Z)/22:1(9Z)) => 2-MLCL(10:0/0:0/18:1(9Z)/22:1(9Z)); enzyme: Cardiolipin-specific deacylase 1, mitochondrial; found in 2 microbes, among them Saccharomyces cerevisiae, Schizosaccharomyces pombe; source RHEA
CL(10:0/16:1(9Z)/18:1(9Z)/24:0) => 2-MLCL(10:0/0:0/18:1(9Z)/24:0); enzyme: Cardiolipin-specific deacylase 1, mitochondrial; found in 2 microbes, among them Saccharomyces cerevisiae, Schizosaccharomyces pombe; source RHEA
CL(10:0/16:1(9Z)/18:1(9Z)/24:1(11Z)) => 2-MLCL(10:0/0:0/18:1(9Z)/24:1(11Z)); enzyme: Cardiolipin-specific deacylase 1, mitochondrial; found in 2 microbes, among them Saccharomyces cerevisiae, Schizosaccharomyces pombe; source RHEA
CL(10:0/16:1(9Z)/18:1(9Z)/24:1(9Z)) => 2-MLCL(10:0/0:0/18:1(9Z)/24:1(9Z)); enzyme: Cardiolipin-specific deacylase 1, mitochondrial; found in 2 microbes, among them Saccharomyces cerevisiae, Schizosaccharomyces pombe; source RHEA
CL(10:0/16:1(9Z)/18:1(9Z)/26:0) => 2-MLCL(10:0/0:0/18:1(9Z)/26:0); enzyme: Cardiolipin-specific deacylase 1, mitochondrial; found in 2 microbes, among them Saccharomyces cerevisiae, Schizosaccharomyces pombe; source RHEA
CL(10:0/16:1(9Z)/18:1(9Z)/26:1(11Z)) => 2-MLCL(10:0/0:0/18:1(9Z)/26:1(11Z)); enzyme: Cardiolipin-specific deacylase 1, mitochondrial; found in 2 microbes, among them Saccharomyces cerevisiae, Schizosaccharomyces pombe; source RHEA
CL(10:0/16:1(9Z)/18:1(9Z)/28:0) => 2-MLCL(10:0/0:0/18:1(9Z)/28:0); enzyme: Cardiolipin-specific deacylase 1, mitochondrial; found in 2 microbes, among them Saccharomyces cerevisiae, Schizosaccharomyces pombe; source RHEA
CL(10:0/16:1(9Z)/18:1(9Z)/28:1(11Z)) => 2-MLCL(10:0/0:0/18:1(9Z)/28:1(11Z)); enzyme: Cardiolipin-specific deacylase 1, mitochondrial; found in 2 microbes, among them Saccharomyces cerevisiae, Schizosaccharomyces pombe; source RHEA
CL(10:0/16:1(9Z)/20:0/20:0) => 2-MLCL(10:0/0:0/20:0/20:0); enzyme: Cardiolipin-specific deacylase 1, mitochondrial; found in 2 microbes, among them Saccharomyces cerevisiae, Schizosaccharomyces pombe; source RHEA
CL(10:0/16:1(9Z)/20:0/20:1(11Z)) => 2-MLCL(10:0/0:0/20:0/20:1(11Z)); enzyme: Cardiolipin-specific deacylase 1, mitochondrial; found in 2 microbes, among them Saccharomyces cerevisiae, Schizosaccharomyces pombe; source RHEA
CL(10:0/16:1(9Z)/20:0/20:1(13Z)) => 2-MLCL(10:0/0:0/20:0/20:1(13Z)); enzyme: Cardiolipin-specific deacylase 1, mitochondrial; found in 2 microbes; source RHEA
CL(10:0/16:1(9Z)/20:0/22:0) => 2-MLCL(10:0/0:0/20:0/22:0); enzyme: Cardiolipin-specific deacylase 1, mitochondrial; found in 2 microbes, among them Saccharomyces cerevisiae, Schizosaccharomyces pombe; source RHEA
CL(10:0/16:1(9Z)/20:0/22:1(11Z)) => 2-MLCL(10:0/0:0/20:0/22:1(11Z)); enzyme: Cardiolipin-specific deacylase 1, mitochondrial; found in 2 microbes, among them Saccharomyces cerevisiae, Schizosaccharomyces pombe; source RHEA
CL(10:0/16:1(9Z)/20:0/22:1(9Z)) => 2-MLCL(10:0/0:0/20:0/22:1(9Z)); enzyme: Cardiolipin-specific deacylase 1, mitochondrial; found in 2 microbes, among them Saccharomyces cerevisiae, Schizosaccharomyces pombe; source RHEA
CL(10:0/16:1(9Z)/20:0/24:0) => 2-MLCL(10:0/0:0/20:0/24:0); enzyme: Cardiolipin-specific deacylase 1, mitochondrial; found in 2 microbes, among them Saccharomyces cerevisiae, Schizosaccharomyces pombe; source RHEA
CL(10:0/16:1(9Z)/20:0/24:1(11Z)) => 2-MLCL(10:0/0:0/20:0/24:1(11Z)); enzyme: Cardiolipin-specific deacylase 1, mitochondrial; found in 2 microbes, among them Saccharomyces cerevisiae, Schizosaccharomyces pombe; source RHEA
CL(10:0/16:1(9Z)/20:0/24:1(9Z)) => 2-MLCL(10:0/0:0/20:0/24:1(9Z)); enzyme: Cardiolipin-specific deacylase 1, mitochondrial; found in 2 microbes, among them Saccharomyces cerevisiae, Schizosaccharomyces pombe; source RHEA
CL(10:0/16:1(9Z)/20:1(11Z)/20:1(11Z)) => 2-MLCL(10:0/0:0/20:1(11Z)/20:1(11Z)); enzyme: Cardiolipin-specific deacylase 1, mitochondrial; found in 2 microbes, among them Saccharomyces cerevisiae, Schizosaccharomyces pombe; source RHEA
CL(10:0/16:1(9Z)/20:1(11Z)/20:1(13Z)) => 2-MLCL(10:0/0:0/20:1(11Z)/20:1(13Z)); enzyme: Cardiolipin-specific deacylase 1, mitochondrial; found in 2 microbes, among them Saccharomyces cerevisiae, Schizosaccharomyces pombe; source RHEA
CL(10:0/16:1(9Z)/20:1(11Z)/22:1(11Z)) => 2-MLCL(10:0/0:0/20:1(11Z)/22:1(11Z)); enzyme: Cardiolipin-specific deacylase 1, mitochondrial; found in 2 microbes, among them Saccharomyces cerevisiae, Schizosaccharomyces pombe; source RHEA
CL(10:0/16:1(9Z)/20:1(11Z)/22:1(9Z)) => 2-MLCL(10:0/0:0/20:1(11Z)/22:1(9Z)); enzyme: Cardiolipin-specific deacylase 1, mitochondrial; found in 2 microbes; source RHEA
CL(10:0/16:1(9Z)/20:1(13Z)/20:1(11Z)) => 2-MLCL(10:0/0:0/20:1(13Z)/20:1(11Z)); enzyme: Cardiolipin-specific deacylase 1, mitochondrial; found in 2 microbes, among them Saccharomyces cerevisiae, Schizosaccharomyces pombe; source RHEA
CL(10:0/16:1(9Z)/20:1(13Z)/22:0) => 2-MLCL(10:0/0:0/20:1(13Z)/22:0); enzyme: Cardiolipin-specific deacylase 1, mitochondrial; found in 2 microbes, among them Saccharomyces cerevisiae, Schizosaccharomyces pombe; source RHEA
CL(10:0/16:1(9Z)/20:1(13Z)/22:1(9Z)) => 2-MLCL(10:0/0:0/20:1(13Z)/22:1(9Z)); enzyme: Cardiolipin-specific deacylase 1, mitochondrial; found in 2 microbes, among them Saccharomyces cerevisiae, Schizosaccharomyces pombe; source RHEA
CL(10:0/16:1(9Z)/20:1(13Z)/24:1(9Z)) => 2-MLCL(10:0/0:0/20:1(13Z)/24:1(9Z)); enzyme: Cardiolipin-specific deacylase 1, mitochondrial; found in 2 microbes, among them Saccharomyces cerevisiae, Schizosaccharomyces pombe; source RHEA
CL(10:0/16:1(9Z)/20:1(13Z)/26:0) => 2-MLCL(10:0/0:0/20:1(13Z)/26:0); enzyme: Cardiolipin-specific deacylase 1, mitochondrial; found in 2 microbes, among them Saccharomyces cerevisiae, Schizosaccharomyces pombe; source RHEA